Organism: Bos taurus
Type: enzyme
EC: 1.7.3.3
General function: Secondary metabolites biosynthesis, transport and catabolism
Specific function: Catalyzes the oxidation of uric acid to 5-hydroxyisourate, which is further processed to form (S)-allantoin.

Pathways
(S)-allantoin from urate: step 1/3; Purine Metabolism (SMP0087239); Urate degradation

Associated metabolites
Uric acid

Protein: Uricase (gene UOX, UniProt Q3MHG7, BMDBP01253)